Cld1p (UniProt N1P9W4) (part 5 of 13)

Organism: Saccharomyces cerevisiae S288C

Metabolites
CL(10:0/16:0/20:1(13Z)/22:1(9Z)); CL(10:0/16:0/20:1(13Z)/24:0); CL(10:0/16:0/20:1(13Z)/24:1(11Z)); CL(10:0/16:0/20:1(13Z)/24:1(9Z)); CL(10:0/16:0/20:1(13Z)/26:0); CL(10:0/16:0/20:1(13Z)/26:1(11Z)); CL(10:0/16:0/20:1(13Z)/26:1(9Z)); CL(10:0/16:0/22:0/22:0); CL(10:0/16:0/22:0/22:1(11Z)); CL(10:0/16:0/22:0/22:1(9Z)); CL(10:0/16:0/22:0/24:0); CL(10:0/16:0/22:0/24:1(11Z)); CL(10:0/16:0/22:0/24:1(9Z)); CL(10:0/16:0/22:1(11Z)/22:1(11Z)); CL(10:0/16:0/22:1(11Z)/22:1(9Z)); CL(10:0/16:0/22:1(11Z)/24:0); CL(10:0/16:0/22:1(11Z)/24:1(11Z)); CL(10:0/16:0/22:1(11Z)/24:1(9Z)); CL(10:0/16:0/22:1(9Z)/22:1(11Z)); CL(10:0/16:0/22:1(9Z)/22:1(9Z)); CL(10:0/16:0/22:1(9Z)/24:0); CL(10:0/16:0/22:1(9Z)/24:1(11Z)); CL(10:0/16:0/22:1(9Z)/24:1(9Z)); CL(10:0/16:0/23:1(11Z)/23:1(11Z)); CL(10:0/16:0/23:1(11Z)/23:1(9Z)); CL(10:0/16:0/23:1(9Z)/23:1(11Z)); CL(10:0/16:0/23:1(9Z)/23:1(9Z)); CL(10:0/16:1(11Z)/16:1(11Z)/18:0); CL(10:0/16:1(11Z)/16:1(11Z)/18:1(11Z)); CL(10:0/16:1(11Z)/16:1(11Z)/18:1(9Z)); CL(10:0/16:1(11Z)/16:1(11Z)/20:0); CL(10:0/16:1(11Z)/16:1(11Z)/20:1(11Z)); CL(10:0/16:1(11Z)/16:1(11Z)/20:1(13Z)); CL(10:0/16:1(11Z)/16:1(11Z)/22:0); CL(10:0/16:1(11Z)/16:1(11Z)/22:1(11Z)); CL(10:0/16:1(11Z)/16:1(11Z)/22:1(9Z)); CL(10:0/16:1(11Z)/16:1(11Z)/24:0); CL(10:0/16:1(11Z)/16:1(11Z)/24:1(11Z)); CL(10:0/16:1(11Z)/16:1(11Z)/24:1(9Z)); CL(10:0/16:1(11Z)/16:1(11Z)/26:0); CL(10:0/16:1(11Z)/16:1(11Z)/26:1(11Z)); CL(10:0/16:1(11Z)/16:1(11Z)/26:1(9Z)); CL(10:0/16:1(11Z)/16:1(11Z)/28:0); CL(10:0/16:1(11Z)/16:1(11Z)/28:1(11Z)); CL(10:0/16:1(11Z)/16:1(11Z)/28:1(9Z)); CL(10:0/16:1(11Z)/16:1(11Z)/30:0); CL(10:0/16:1(11Z)/16:1(9Z)/18:0); CL(10:0/16:1(11Z)/16:1(9Z)/18:1(11Z)); CL(10:0/16:1(11Z)/16:1(9Z)/18:1(9Z)); CL(10:0/16:1(11Z)/16:1(9Z)/20:0); CL(10:0/16:1(11Z)/16:1(9Z)/20:1(11Z)); CL(10:0/16:1(11Z)/16:1(9Z)/20:1(13Z)); CL(10:0/16:1(11Z)/16:1(9Z)/22:0); CL(10:0/16:1(11Z)/16:1(9Z)/22:1(11Z)); CL(10:0/16:1(11Z)/16:1(9Z)/22:1(9Z)); CL(10:0/16:1(11Z)/16:1(9Z)/24:0); CL(10:0/16:1(11Z)/16:1(9Z)/24:1(11Z)); CL(10:0/16:1(11Z)/16:1(9Z)/24:1(9Z)); CL(10:0/16:1(11Z)/16:1(9Z)/26:0); CL(10:0/16:1(11Z)/16:1(9Z)/26:1(11Z)); CL(10:0/16:1(11Z)/16:1(9Z)/26:1(9Z)); CL(10:0/16:1(11Z)/16:1(9Z)/28:0); CL(10:0/16:1(11Z)/16:1(9Z)/28:1(11Z)); CL(10:0/16:1(11Z)/16:1(9Z)/28:1(9Z)); CL(10:0/16:1(11Z)/16:1(9Z)/30:0); CL(10:0/16:1(11Z)/18:0/18:0); CL(10:0/16:1(11Z)/18:0/18:1(11Z)); CL(10:0/16:1(11Z)/18:0/18:1(9Z)); CL(10:0/16:1(11Z)/18:0/20:0); CL(10:0/16:1(11Z)/18:0/20:1(11Z)); CL(10:0/16:1(11Z)/18:0/20:1(13Z)); CL(10:0/16:1(11Z)/18:0/22:0); CL(10:0/16:1(11Z)/18:0/22:1(11Z)); CL(10:0/16:1(11Z)/18:0/22:1(9Z)); CL(10:0/16:1(11Z)/18:0/24:0); CL(10:0/16:1(11Z)/18:0/24:1(11Z)); CL(10:0/16:1(11Z)/18:0/24:1(9Z)); CL(10:0/16:1(11Z)/18:0/26:0); CL(10:0/16:1(11Z)/18:0/26:1(11Z)); CL(10:0/16:1(11Z)/18:0/26:1(9Z)); CL(10:0/16:1(11Z)/18:0/28:0); CL(10:0/16:1(11Z)/18:0/28:1(11Z)); CL(10:0/16:1(11Z)/18:0/28:1(9Z)); CL(10:0/16:1(11Z)/18:1(11Z)/18:1(11Z)); CL(10:0/16:1(11Z)/18:1(11Z)/18:1(9Z)); CL(10:0/16:1(11Z)/18:1(11Z)/20:0); CL(10:0/16:1(11Z)/18:1(11Z)/20:1(11Z)); CL(10:0/16:1(11Z)/18:1(11Z)/20:1(13Z)); CL(10:0/16:1(11Z)/18:1(11Z)/22:0); CL(10:0/16:1(11Z)/18:1(11Z)/22:1(11Z)); CL(10:0/16:1(11Z)/18:1(11Z)/22:1(9Z)); CL(10:0/16:1(11Z)/18:1(11Z)/24:0); CL(10:0/16:1(11Z)/18:1(11Z)/24:1(11Z)); CL(10:0/16:1(11Z)/18:1(11Z)/24:1(9Z)); CL(10:0/16:1(11Z)/18:1(11Z)/26:0); CL(10:0/16:1(11Z)/18:1(11Z)/26:1(11Z)); CL(10:0/16:1(11Z)/18:1(11Z)/26:1(9Z)); CL(10:0/16:1(11Z)/18:1(11Z)/28:0); CL(10:0/16:1(11Z)/18:1(11Z)/28:1(11Z)); CL(10:0/16:1(11Z)/18:1(11Z)/28:1(9Z)); CL(10:0/16:1(11Z)/18:1(9Z)/18:1(11Z)); CL(10:0/16:1(11Z)/18:1(9Z)/18:1(9Z)); CL(10:0/16:1(11Z)/18:1(9Z)/20:0); CL(10:0/16:1(11Z)/18:1(9Z)/20:1(11Z)); CL(10:0/16:1(11Z)/18:1(9Z)/20:1(13Z)); CL(10:0/16:1(11Z)/18:1(9Z)/22:0); CL(10:0/16:1(11Z)/18:1(9Z)/22:1(11Z)); CL(10:0/16:1(11Z)/18:1(9Z)/22:1(9Z)); CL(10:0/16:1(11Z)/18:1(9Z)/24:0); CL(10:0/16:1(11Z)/18:1(9Z)/24:1(11Z)); CL(10:0/16:1(11Z)/18:1(9Z)/24:1(9Z)); CL(10:0/16:1(11Z)/18:1(9Z)/26:0); CL(10:0/16:1(11Z)/18:1(9Z)/26:1(11Z)); CL(10:0/16:1(11Z)/18:1(9Z)/26:1(9Z)); CL(10:0/16:1(11Z)/18:1(9Z)/28:0); CL(10:0/16:1(11Z)/18:1(9Z)/28:1(11Z)); CL(10:0/16:1(11Z)/18:1(9Z)/28:1(9Z)); CL(10:0/16:1(11Z)/20:0/20:0); CL(10:0/16:1(11Z)/20:0/20:1(11Z)); CL(10:0/16:1(11Z)/20:0/20:1(13Z)); CL(10:0/16:1(11Z)/20:0/22:0); CL(10:0/16:1(11Z)/20:0/22:1(11Z)); CL(10:0/16:1(11Z)/20:0/22:1(9Z)); CL(10:0/16:1(11Z)/20:0/24:0); CL(10:0/16:1(11Z)/20:0/24:1(11Z)); CL(10:0/16:1(11Z)/20:0/24:1(9Z)); CL(10:0/16:1(11Z)/20:0/26:0); CL(10:0/16:1(11Z)/20:0/26:1(11Z)); CL(10:0/16:1(11Z)/20:0/26:1(9Z)); CL(10:0/16:1(11Z)/20:1(11Z)/20:1(11Z)); CL(10:0/16:1(11Z)/20:1(11Z)/20:1(13Z)); CL(10:0/16:1(11Z)/20:1(11Z)/22:0); CL(10:0/16:1(11Z)/20:1(11Z)/22:1(11Z)); CL(10:0/16:1(11Z)/20:1(11Z)/22:1(9Z)); CL(10:0/16:1(11Z)/20:1(11Z)/24:0); CL(10:0/16:1(11Z)/20:1(11Z)/24:1(11Z)); CL(10:0/16:1(11Z)/20:1(11Z)/24:1(9Z)); CL(10:0/16:1(11Z)/20:1(11Z)/26:0); CL(10:0/16:1(11Z)/20:1(11Z)/26:1(11Z)); CL(10:0/16:1(11Z)/20:1(11Z)/26:1(9Z)); CL(10:0/16:1(11Z)/20:1(13Z)/20:1(11Z)); CL(10:0/16:1(11Z)/20:1(13Z)/20:1(13Z)); CL(10:0/16:1(11Z)/20:1(13Z)/22:0); CL(10:0/16:1(11Z)/20:1(13Z)/22:1(11Z)); CL(10:0/16:1(11Z)/20:1(13Z)/22:1(9Z)); CL(10:0/16:1(11Z)/20:1(13Z)/24:0); CL(10:0/16:1(11Z)/20:1(13Z)/24:1(11Z)); CL(10:0/16:1(11Z)/20:1(13Z)/24:1(9Z)); CL(10:0/16:1(11Z)/20:1(13Z)/26:0); CL(10:0/16:1(11Z)/20:1(13Z)/26:1(11Z)); CL(10:0/16:1(11Z)/20:1(13Z)/26:1(9Z)); CL(10:0/16:1(11Z)/22:0/22:0); CL(10:0/16:1(11Z)/22:0/22:1(11Z)); CL(10:0/16:1(11Z)/22:0/22:1(9Z)); CL(10:0/16:1(11Z)/22:0/24:0); CL(10:0/16:1(11Z)/22:0/24:1(11Z)); CL(10:0/16:1(11Z)/22:0/24:1(9Z)); CL(10:0/16:1(11Z)/22:1(11Z)/22:1(11Z)); CL(10:0/16:1(11Z)/22:1(11Z)/22:1(9Z)); CL(10:0/16:1(11Z)/22:1(11Z)/24:0); CL(10:0/16:1(11Z)/22:1(11Z)/24:1(11Z)); CL(10:0/16:1(11Z)/22:1(11Z)/24:1(9Z)); CL(10:0/16:1(11Z)/22:1(9Z)/22:1(11Z)); CL(10:0/16:1(11Z)/22:1(9Z)/22:1(9Z)); CL(10:0/16:1(11Z)/22:1(9Z)/24:0); CL(10:0/16:1(11Z)/22:1(9Z)/24:1(11Z)); CL(10:0/16:1(11Z)/22:1(9Z)/24:1(9Z)); CL(10:0/16:1(11Z)/23:1(11Z)/23:1(11Z)); CL(10:0/16:1(11Z)/23:1(11Z)/23:1(9Z)); CL(10:0/16:1(11Z)/23:1(9Z)/23:1(11Z)); CL(10:0/16:1(11Z)/23:1(9Z)/23:1(9Z)); CL(10:0/16:1(9Z)/16:1(11Z)/18:0); CL(10:0/16:1(9Z)/16:1(11Z)/18:1(11Z)); CL(10:0/16:1(9Z)/16:1(11Z)/18:1(9Z)); CL(10:0/16:1(9Z)/16:1(11Z)/20:0); CL(10:0/16:1(9Z)/16:1(11Z)/20:1(11Z)); CL(10:0/16:1(9Z)/16:1(11Z)/20:1(13Z)); CL(10:0/16:1(9Z)/16:1(11Z)/22:0); CL(10:0/16:1(9Z)/16:1(11Z)/22:1(11Z)); CL(10:0/16:1(9Z)/16:1(11Z)/22:1(9Z)); CL(10:0/16:1(9Z)/16:1(11Z)/24:0); CL(10:0/16:1(9Z)/16:1(11Z)/24:1(11Z)); CL(10:0/16:1(9Z)/16:1(11Z)/24:1(9Z)); CL(10:0/16:1(9Z)/16:1(11Z)/26:0); CL(10:0/16:1(9Z)/16:1(11Z)/26:1(11Z)); CL(10:0/16:1(9Z)/16:1(11Z)/26:1(9Z)); CL(10:0/16:1(9Z)/16:1(11Z)/28:0); CL(10:0/16:1(9Z)/16:1(11Z)/28:1(11Z)); CL(10:0/16:1(9Z)/16:1(11Z)/28:1(9Z)); CL(10:0/16:1(9Z)/16:1(11Z)/30:0); CL(10:0/16:1(9Z)/16:1(9Z)/18:0); CL(10:0/16:1(9Z)/16:1(9Z)/18:1(11Z)); CL(10:0/16:1(9Z)/16:1(9Z)/18:1(9Z)); CL(10:0/16:1(9Z)/16:1(9Z)/20:0); CL(10:0/16:1(9Z)/16:1(9Z)/20:1(11Z)); CL(10:0/16:1(9Z)/16:1(9Z)/20:1(13Z)); CL(10:0/16:1(9Z)/16:1(9Z)/22:0); CL(10:0/16:1(9Z)/16:1(9Z)/22:1(11Z)); CL(10:0/16:1(9Z)/16:1(9Z)/22:1(9Z)); CL(10:0/16:1(9Z)/16:1(9Z)/24:0); CL(10:0/16:1(9Z)/16:1(9Z)/24:1(11Z)); CL(10:0/16:1(9Z)/16:1(9Z)/24:1(9Z)); CL(10:0/16:1(9Z)/16:1(9Z)/26:0); CL(10:0/16:1(9Z)/16:1(9Z)/26:1(11Z)); CL(10:0/16:1(9Z)/16:1(9Z)/26:1(9Z)); CL(10:0/16:1(9Z)/16:1(9Z)/28:0); CL(10:0/16:1(9Z)/16:1(9Z)/28:1(11Z)); CL(10:0/16:1(9Z)/16:1(9Z)/28:1(9Z)); CL(10:0/16:1(9Z)/16:1(9Z)/30:0); CL(10:0/16:1(9Z)/18:0/18:0); CL(10:0/16:1(9Z)/18:0/18:1(11Z)); CL(10:0/16:1(9Z)/18:0/18:1(9Z)); CL(10:0/16:1(9Z)/18:0/20:0); CL(10:0/16:1(9Z)/18:0/20:1(11Z)); CL(10:0/16:1(9Z)/18:0/20:1(13Z)); CL(10:0/16:1(9Z)/18:0/22:0); CL(10:0/16:1(9Z)/18:0/22:1(11Z)); CL(10:0/16:1(9Z)/18:0/22:1(9Z)); CL(10:0/16:1(9Z)/18:0/24:0); CL(10:0/16:1(9Z)/18:0/24:1(11Z)); CL(10:0/16:1(9Z)/18:0/24:1(9Z)); CL(10:0/16:1(9Z)/18:0/26:0); CL(10:0/16:1(9Z)/18:0/26:1(11Z)); CL(10:0/16:1(9Z)/18:0/26:1(9Z)); CL(10:0/16:1(9Z)/18:0/28:0); CL(10:0/16:1(9Z)/18:0/28:1(11Z)); CL(10:0/16:1(9Z)/18:0/28:1(9Z)); CL(10:0/16:1(9Z)/18:1(11Z)/18:1(11Z)); CL(10:0/16:1(9Z)/18:1(11Z)/18:1(9Z)); CL(10:0/16:1(9Z)/18:1(11Z)/20:0); CL(10:0/16:1(9Z)/18:1(11Z)/20:1(11Z)); CL(10:0/16:1(9Z)/18:1(11Z)/20:1(13Z)); CL(10:0/16:1(9Z)/18:1(11Z)/22:0); CL(10:0/16:1(9Z)/18:1(11Z)/22:1(11Z)); CL(10:0/16:1(9Z)/18:1(11Z)/22:1(9Z)); CL(10:0/16:1(9Z)/18:1(11Z)/24:0); CL(10:0/16:1(9Z)/18:1(11Z)/24:1(11Z)); CL(10:0/16:1(9Z)/18:1(11Z)/24:1(9Z)); CL(10:0/16:1(9Z)/18:1(11Z)/26:0); CL(10:0/16:1(9Z)/18:1(11Z)/26:1(11Z)); CL(10:0/16:1(9Z)/18:1(11Z)/26:1(9Z)); CL(10:0/16:1(9Z)/18:1(11Z)/28:0); CL(10:0/16:1(9Z)/18:1(11Z)/28:1(11Z)); CL(10:0/16:1(9Z)/18:1(11Z)/28:1(9Z)); CL(10:0/16:1(9Z)/18:1(9Z)/18:1(11Z)); CL(10:0/16:1(9Z)/18:1(9Z)/18:1(9Z)); CL(10:0/16:1(9Z)/18:1(9Z)/20:0); CL(10:0/16:1(9Z)/18:1(9Z)/20:1(11Z)); CL(10:0/16:1(9Z)/18:1(9Z)/20:1(13Z)); CL(10:0/16:1(9Z)/18:1(9Z)/22:0); CL(10:0/16:1(9Z)/18:1(9Z)/22:1(11Z)); CL(10:0/16:1(9Z)/18:1(9Z)/22:1(9Z)); CL(10:0/16:1(9Z)/18:1(9Z)/24:0); CL(10:0/16:1(9Z)/18:1(9Z)/24:1(11Z)); CL(10:0/16:1(9Z)/18:1(9Z)/24:1(9Z)); CL(10:0/16:1(9Z)/18:1(9Z)/26:0); CL(10:0/16:1(9Z)/18:1(9Z)/26:1(11Z)); CL(10:0/16:1(9Z)/18:1(9Z)/26:1(9Z)); CL(10:0/16:1(9Z)/18:1(9Z)/28:0); CL(10:0/16:1(9Z)/18:1(9Z)/28:1(11Z)); CL(10:0/16:1(9Z)/18:1(9Z)/28:1(9Z)); CL(10:0/16:1(9Z)/20:0/20:0); CL(10:0/16:1(9Z)/20:0/20:1(11Z)); CL(10:0/16:1(9Z)/20:0/20:1(13Z)); CL(10:0/16:1(9Z)/20:0/22:0); CL(10:0/16:1(9Z)/20:0/22:1(11Z)); CL(10:0/16:1(9Z)/20:0/22:1(9Z)); CL(10:0/16:1(9Z)/20:0/24:0); CL(10:0/16:1(9Z)/20:0/24:1(11Z)); CL(10:0/16:1(9Z)/20:0/24:1(9Z)); CL(10:0/16:1(9Z)/20:0/26:0); CL(10:0/16:1(9Z)/20:0/26:1(11Z)); CL(10:0/16:1(9Z)/20:0/26:1(9Z)); CL(10:0/16:1(9Z)/20:1(11Z)/20:1(11Z)); CL(10:0/16:1(9Z)/20:1(11Z)/20:1(13Z)); CL(10:0/16:1(9Z)/20:1(11Z)/22:0); CL(10:0/16:1(9Z)/20:1(11Z)/22:1(11Z)); CL(10:0/16:1(9Z)/20:1(11Z)/22:1(9Z)); CL(10:0/16:1(9Z)/20:1(11Z)/24:0); CL(10:0/16:1(9Z)/20:1(11Z)/24:1(11Z)); CL(10:0/16:1(9Z)/20:1(11Z)/24:1(9Z)); CL(10:0/16:1(9Z)/20:1(11Z)/26:0); CL(10:0/16:1(9Z)/20:1(11Z)/26:1(11Z)); CL(10:0/16:1(9Z)/20:1(11Z)/26:1(9Z)); CL(10:0/16:1(9Z)/20:1(13Z)/20:1(11Z)); CL(10:0/16:1(9Z)/20:1(13Z)/20:1(13Z)); CL(10:0/16:1(9Z)/20:1(13Z)/22:0); CL(10:0/16:1(9Z)/20:1(13Z)/22:1(11Z)); CL(10:0/16:1(9Z)/20:1(13Z)/22:1(9Z)); CL(10:0/16:1(9Z)/20:1(13Z)/24:0); CL(10:0/16:1(9Z)/20:1(13Z)/24:1(11Z)); CL(10:0/16:1(9Z)/20:1(13Z)/24:1(9Z)); CL(10:0/16:1(9Z)/20:1(13Z)/26:0); CL(10:0/16:1(9Z)/20:1(13Z)/26:1(11Z)); CL(10:0/16:1(9Z)/20:1(13Z)/26:1(9Z)); CL(10:0/16:1(9Z)/22:0/22:0); CL(10:0/16:1(9Z)/22:0/22:1(11Z)); CL(10:0/16:1(9Z)/22:0/22:1(9Z)); CL(10:0/16:1(9Z)/22:0/24:0); CL(10:0/16:1(9Z)/22:0/24:1(11Z)); CL(10:0/16:1(9Z)/22:0/24:1(9Z)); CL(10:0/16:1(9Z)/22:1(11Z)/22:1(11Z)); CL(10:0/16:1(9Z)/22:1(11Z)/22:1(9Z)); CL(10:0/16:1(9Z)/22:1(11Z)/24:0); CL(10:0/16:1(9Z)/22:1(11Z)/24:1(11Z)); CL(10:0/16:1(9Z)/22:1(11Z)/24:1(9Z)); CL(10:0/16:1(9Z)/22:1(9Z)/22:1(11Z)); CL(10:0/16:1(9Z)/22:1(9Z)/22:1(9Z)); CL(10:0/16:1(9Z)/22:1(9Z)/24:0); CL(10:0/16:1(9Z)/22:1(9Z)/24:1(11Z)); CL(10:0/16:1(9Z)/22:1(9Z)/24:1(9Z)); CL(10:0/16:1(9Z)/23:1(11Z)/23:1(11Z)); CL(10:0/16:1(9Z)/23:1(11Z)/23:1(9Z)); CL(10:0/16:1(9Z)/23:1(9Z)/23:1(11Z)); CL(10:0/16:1(9Z)/23:1(9Z)/23:1(9Z)); CL(10:0/18:0/18:0/18:0); CL(10:0/18:0/18:0/18:1(11Z)); CL(10:0/18:0/18:0/18:1(9Z)); CL(10:0/18:0/18:0/20:0); CL(10:0/18:0/18:0/20:1(11Z)); CL(10:0/18:0/18:0/20:1(13Z)); CL(10:0/18:0/18:0/22:0); CL(10:0/18:0/18:0/22:1(11Z)); CL(10:0/18:0/18:0/22:1(9Z)); CL(10:0/18:0/18:0/24:0); CL(10:0/18:0/18:0/24:1(11Z)); CL(10:0/18:0/18:0/24:1(9Z)); CL(10:0/18:0/18:0/26:0); CL(10:0/18:0/18:0/26:1(11Z)); CL(10:0/18:0/18:0/26:1(9Z)); CL(10:0/18:0/18:1(11Z)/18:1(11Z)); CL(10:0/18:0/18:1(11Z)/18:1(9Z)); CL(10:0/18:0/18:1(11Z)/20:0); CL(10:0/18:0/18:1(11Z)/20:1(11Z)); CL(10:0/18:0/18:1(11Z)/20:1(13Z)); CL(10:0/18:0/18:1(11Z)/22:0); CL(10:0/18:0/18:1(11Z)/22:1(11Z)); CL(10:0/18:0/18:1(11Z)/22:1(9Z)); CL(10:0/18:0/18:1(11Z)/24:0); CL(10:0/18:0/18:1(11Z)/24:1(11Z)); CL(10:0/18:0/18:1(11Z)/24:1(9Z)); CL(10:0/18:0/18:1(11Z)/26:0); CL(10:0/18:0/18:1(11Z)/26:1(11Z)); CL(10:0/18:0/18:1(11Z)/26:1(9Z)); CL(10:0/18:0/18:1(9Z)/18:1(11Z)); CL(10:0/18:0/18:1(9Z)/18:1(9Z)); CL(10:0/18:0/18:1(9Z)/20:0); CL(10:0/18:0/18:1(9Z)/20:1(11Z)); CL(10:0/18:0/18:1(9Z)/20:1(13Z)); CL(10:0/18:0/18:1(9Z)/22:0); CL(10:0/18:0/18:1(9Z)/22:1(11Z)); CL(10:0/18:0/18:1(9Z)/22:1(9Z)); CL(10:0/18:0/18:1(9Z)/24:0); CL(10:0/18:0/18:1(9Z)/24:1(11Z)); CL(10:0/18:0/18:1(9Z)/24:1(9Z)); CL(10:0/18:0/18:1(9Z)/26:0); CL(10:0/18:0/18:1(9Z)/26:1(11Z)); CL(10:0/18:0/18:1(9Z)/26:1(9Z)); CL(10:0/18:0/20:0/20:0); CL(10:0/18:0/20:0/20:1(11Z)); CL(10:0/18:0/20:0/20:1(13Z)); CL(10:0/18:0/20:0/22:0); CL(10:0/18:0/20:0/22:1(11Z)); CL(10:0/18:0/20:0/22:1(9Z)); CL(10:0/18:0/20:0/24:0); CL(10:0/18:0/20:0/24:1(11Z)); CL(10:0/18:0/20:0/24:1(9Z)); CL(10:0/18:0/20:1(11Z)/20:1(11Z)); CL(10:0/18:0/20:1(11Z)/20:1(13Z)); CL(10:0/18:0/20:1(11Z)/22:0); CL(10:0/18:0/20:1(11Z)/22:1(11Z)); CL(10:0/18:0/20:1(11Z)/22:1(9Z)); CL(10:0/18:0/20:1(11Z)/24:0); CL(10:0/18:0/20:1(11Z)/24:1(11Z)); CL(10:0/18:0/20:1(11Z)/24:1(9Z)); CL(10:0/18:0/20:1(13Z)/20:1(11Z)); CL(10:0/18:0/20:1(13Z)/20:1(13Z)); CL(10:0/18:0/20:1(13Z)/22:0); CL(10:0/18:0/20:1(13Z)/22:1(11Z)); CL(10:0/18:0/20:1(13Z)/22:1(9Z)); CL(10:0/18:0/20:1(13Z)/24:0); CL(10:0/18:0/20:1(13Z)/24:1(11Z)); CL(10:0/18:0/20:1(13Z)/24:1(9Z)); CL(10:0/18:0/22:0/22:0); CL(10:0/18:0/22:0/22:1(11Z)); CL(10:0/18:0/22:0/22:1(9Z)); CL(10:0/18:0/22:1(11Z)/22:1(11Z)); CL(10:0/18:0/22:1(11Z)/22:1(9Z)); CL(10:0/18:0/22:1(9Z)/22:1(11Z)); CL(10:0/18:0/22:1(9Z)/22:1(9Z)); CL(10:0/18:1(11Z)/18:1(11Z)/18:1(11Z)); CL(10:0/18:1(11Z)/18:1(11Z)/18:1(9Z)); CL(10:0/18:1(11Z)/18:1(11Z)/20:0); CL(10:0/18:1(11Z)/18:1(11Z)/20:1(11Z)); CL(10:0/18:1(11Z)/18:1(11Z)/20:1(13Z)); CL(10:0/18:1(11Z)/18:1(11Z)/22:0); CL(10:0/18:1(11Z)/18:1(11Z)/22:1(11Z)); CL(10:0/18:1(11Z)/18:1(11Z)/22:1(9Z)); CL(10:0/18:1(11Z)/18:1(11Z)/24:0); CL(10:0/18:1(11Z)/18:1(11Z)/24:1(11Z)); CL(10:0/18:1(11Z)/18:1(11Z)/24:1(9Z)); CL(10:0/18:1(11Z)/18:1(11Z)/26:0); CL(10:0/18:1(11Z)/18:1(11Z)/26:1(11Z)); CL(10:0/18:1(11Z)/18:1(11Z)/26:1(9Z)); CL(10:0/18:1(11Z)/18:1(9Z)/18:1(11Z)); CL(10:0/18:1(11Z)/18:1(9Z)/18:1(9Z)); CL(10:0/18:1(11Z)/18:1(9Z)/20:0); CL(10:0/18:1(11Z)/18:1(9Z)/20:1(11Z)); CL(10:0/18:1(11Z)/18:1(9Z)/20:1(13Z)); CL(10:0/18:1(11Z)/18:1(9Z)/22:0); CL(10:0/18:1(11Z)/18:1(9Z)/22:1(11Z)); CL(10:0/18:1(11Z)/18:1(9Z)/22:1(9Z)); CL(10:0/18:1(11Z)/18:1(9Z)/24:0); CL(10:0/18:1(11Z)/18:1(9Z)/24:1(11Z)); CL(10:0/18:1(11Z)/18:1(9Z)/24:1(9Z)); CL(10:0/18:1(11Z)/18:1(9Z)/26:0); CL(10:0/18:1(11Z)/18:1(9Z)/26:1(11Z)); CL(10:0/18:1(11Z)/18:1(9Z)/26:1(9Z)); CL(10:0/18:1(11Z)/20:0/20:0); CL(10:0/18:1(11Z)/20:0/20:1(11Z)); CL(10:0/18:1(11Z)/20:0/20:1(13Z)); CL(10:0/18:1(11Z)/20:0/22:0); CL(10:0/18:1(11Z)/20:0/22:1(11Z)); CL(10:0/18:1(11Z)/20:0/22:1(9Z)); CL(10:0/18:1(11Z)/20:0/24:0); CL(10:0/18:1(11Z)/20:0/24:1(11Z)); CL(10:0/18:1(11Z)/20:0/24:1(9Z)); CL(10:0/18:1(11Z)/20:1(11Z)/20:1(11Z)); CL(10:0/18:1(11Z)/20:1(11Z)/20:1(13Z)); CL(10:0/18:1(11Z)/20:1(11Z)/22:0); CL(10:0/18:1(11Z)/20:1(11Z)/22:1(11Z)); CL(10:0/18:1(11Z)/20:1(11Z)/22:1(9Z)); CL(10:0/18:1(11Z)/20:1(11Z)/24:0); CL(10:0/18:1(11Z)/20:1(11Z)/24:1(11Z)); CL(10:0/18:1(11Z)/20:1(11Z)/24:1(9Z)); CL(10:0/18:1(11Z)/20:1(13Z)/20:1(11Z)); CL(10:0/18:1(11Z)/20:1(13Z)/20:1(13Z)); CL(10:0/18:1(11Z)/20:1(13Z)/22:0); CL(10:0/18:1(11Z)/20:1(13Z)/22:1(11Z)); CL(10:0/18:1(11Z)/20:1(13Z)/22:1(9Z)); CL(10:0/18:1(11Z)/20:1(13Z)/24:0); CL(10:0/18:1(11Z)/20:1(13Z)/24:1(11Z)); CL(10:0/18:1(11Z)/20:1(13Z)/24:1(9Z)); CL(10:0/18:1(11Z)/22:0/22:0); CL(10:0/18:1(11Z)/22:0/22:1(11Z)); CL(10:0/18:1(11Z)/22:0/22:1(9Z)); CL(10:0/18:1(11Z)/22:1(11Z)/22:1(11Z)); CL(10:0/18:1(11Z)/22:1(11Z)/22:1(9Z)); CL(10:0/18:1(11Z)/22:1(9Z)/22:1(11Z)); CL(10:0/18:1(11Z)/22:1(9Z)/22:1(9Z)); CL(10:0/18:1(9Z)/18:1(11Z)/18:1(11Z)); CL(10:0/18:1(9Z)/18:1(11Z)/18:1(9Z)); CL(10:0/18:1(9Z)/18:1(11Z)/20:0); CL(10:0/18:1(9Z)/18:1(11Z)/20:1(11Z)); CL(10:0/18:1(9Z)/18:1(11Z)/20:1(13Z)); CL(10:0/18:1(9Z)/18:1(11Z)/22:0); CL(10:0/18:1(9Z)/18:1(11Z)/22:1(11Z)); CL(10:0/18:1(9Z)/18:1(11Z)/22:1(9Z)); CL(10:0/18:1(9Z)/18:1(11Z)/24:0); CL(10:0/18:1(9Z)/18:1(11Z)/24:1(11Z)); CL(10:0/18:1(9Z)/18:1(11Z)/24:1(9Z)); CL(10:0/18:1(9Z)/18:1(11Z)/26:0); CL(10:0/18:1(9Z)/18:1(11Z)/26:1(11Z)); CL(10:0/18:1(9Z)/18:1(11Z)/26:1(9Z)); CL(10:0/18:1(9Z)/18:1(9Z)/18:1(11Z)); CL(10:0/18:1(9Z)/18:1(9Z)/18:1(9Z)); CL(10:0/18:1(9Z)/18:1(9Z)/20:0); CL(10:0/18:1(9Z)/18:1(9Z)/20:1(11Z)); CL(10:0/18:1(9Z)/18:1(9Z)/20:1(13Z)); CL(10:0/18:1(9Z)/18:1(9Z)/22:0); CL(10:0/18:1(9Z)/18:1(9Z)/22:1(11Z)); CL(10:0/18:1(9Z)/18:1(9Z)/22:1(9Z)); CL(10:0/18:1(9Z)/18:1(9Z)/24:0); CL(10:0/18:1(9Z)/18:1(9Z)/24:1(11Z)); CL(10:0/18:1(9Z)/18:1(9Z)/24:1(9Z)); CL(10:0/18:1(9Z)/18:1(9Z)/26:0); CL(10:0/18:1(9Z)/18:1(9Z)/26:1(11Z)); CL(10:0/18:1(9Z)/18:1(9Z)/26:1(9Z)); CL(10:0/18:1(9Z)/20:0/20:0); CL(10:0/18:1(9Z)/20:0/20:1(11Z)); CL(10:0/18:1(9Z)/20:0/20:1(13Z)); CL(10:0/18:1(9Z)/20:0/22:0); CL(10:0/18:1(9Z)/20:0/22:1(11Z)); CL(10:0/18:1(9Z)/20:0/22:1(9Z)); CL(10:0/18:1(9Z)/20:0/24:0); CL(10:0/18:1(9Z)/20:0/24:1(11Z)); CL(10:0/18:1(9Z)/20:0/24:1(9Z)); CL(10:0/18:1(9Z)/20:1(11Z)/20:1(11Z)); CL(10:0/18:1(9Z)/20:1(11Z)/20:1(13Z)); CL(10:0/18:1(9Z)/20:1(11Z)/22:0); CL(10:0/18:1(9Z)/20:1(11Z)/22:1(11Z)); CL(10:0/18:1(9Z)/20:1(11Z)/22:1(9Z)); CL(10:0/18:1(9Z)/20:1(11Z)/24:0); CL(10:0/18:1(9Z)/20:1(11Z)/24:1(11Z)); CL(10:0/18:1(9Z)/20:1(11Z)/24:1(9Z)); CL(10:0/18:1(9Z)/20:1(13Z)/20:1(11Z)); CL(10:0/18:1(9Z)/20:1(13Z)/20:1(13Z)); CL(10:0/18:1(9Z)/20:1(13Z)/22:0); CL(10:0/18:1(9Z)/20:1(13Z)/22:1(11Z)); CL(10:0/18:1(9Z)/20:1(13Z)/22:1(9Z)); CL(10:0/18:1(9Z)/20:1(13Z)/24:0); CL(10:0/18:1(9Z)/20:1(13Z)/24:1(11Z)); CL(10:0/18:1(9Z)/20:1(13Z)/24:1(9Z)); CL(10:0/18:1(9Z)/22:0/22:0); CL(10:0/18:1(9Z)/22:0/22:1(11Z)); CL(10:0/18:1(9Z)/22:0/22:1(9Z)); CL(10:0/18:1(9Z)/22:1(11Z)/22:1(11Z)); CL(10:0/18:1(9Z)/22:1(11Z)/22:1(9Z)); CL(10:0/18:1(9Z)/22:1(9Z)/22:1(11Z)); CL(10:0/18:1(9Z)/22:1(9Z)/22:1(9Z)); CL(10:0/20:0/10:0/20:0); CL(10:0/20:0/20:0/20:0); CL(10:0/20:0/20:0/20:1(11Z)); CL(10:0/20:0/20:0/20:1(13Z)); CL(10:0/20:0/20:0/22:0); CL(10:0/20:0/20:0/22:1(11Z)); CL(10:0/20:0/20:0/22:1(9Z)); CL(10:0/20:0/20:1(11Z)/20:1(11Z)); CL(10:0/20:0/20:1(11Z)/20:1(13Z)); CL(10:0/20:0/20:1(11Z)/22:0); CL(10:0/20:0/20:1(11Z)/22:1(11Z)); CL(10:0/20:0/20:1(11Z)/22:1(9Z)); CL(10:0/20:0/20:1(13Z)/20:1(11Z)); CL(10:0/20:0/20:1(13Z)/20:1(13Z)); CL(10:0/20:0/20:1(13Z)/22:0); CL(10:0/20:0/20:1(13Z)/22:1(11Z)); CL(10:0/20:0/20:1(13Z)/22:1(9Z)); CL(10:0/20:1(11Z)/10:0/20:1(11Z)); CL(10:0/20:1(11Z)/10:0/20:1(13Z)); CL(10:0/20:1(11Z)/20:1(11Z)/20:1(11Z)); CL(10:0/20:1(11Z)/20:1(11Z)/20:1(13Z)); CL(10:0/20:1(11Z)/20:1(11Z)/22:0); CL(10:0/20:1(11Z)/20:1(11Z)/22:1(11Z)); CL(10:0/20:1(11Z)/20:1(11Z)/22:1(9Z)); CL(10:0/20:1(11Z)/20:1(13Z)/20:1(11Z)); CL(10:0/20:1(11Z)/20:1(13Z)/20:1(13Z)); CL(10:0/20:1(11Z)/20:1(13Z)/22:0); CL(10:0/20:1(11Z)/20:1(13Z)/22:1(11Z)); CL(10:0/20:1(11Z)/20:1(13Z)/22:1(9Z)); CL(10:0/20:1(13Z)/10:0/20:1(11Z)); CL(10:0/20:1(13Z)/10:0/20:1(13Z)); CL(10:0/20:1(13Z)/20:1(11Z)/20:1(11Z)); CL(10:0/20:1(13Z)/20:1(11Z)/20:1(13Z)); CL(10:0/20:1(13Z)/20:1(11Z)/22:0); CL(10:0/20:1(13Z)/20:1(11Z)/22:1(11Z)); CL(10:0/20:1(13Z)/20:1(11Z)/22:1(9Z)); CL(10:0/20:1(13Z)/20:1(13Z)/20:1(11Z)); CL(10:0/20:1(13Z)/20:1(13Z)/20:1(13Z)); CL(10:0/20:1(13Z)/20:1(13Z)/22:0); CL(10:0/20:1(13Z)/20:1(13Z)/22:1(11Z)); CL(10:0/20:1(13Z)/20:1(13Z)/22:1(9Z)); CL(10:0/22:0/10:0/22:0); CL(10:0/22:1(11Z)/10:0/22:1(11Z)); CL(10:0/22:1(11Z)/10:0/22:1(9Z)); CL(10:0/22:1(9Z)/10:0/22:1(11Z)); CL(10:0/22:1(9Z)/10:0/22:1(9Z)); CL(10:0/23:1(11Z)/10:0/23:1(11Z)); CL(10:0/23:1(11Z)/10:0/23:1(9Z)); CL(10:0/23:1(9Z)/10:0/23:1(11Z)); CL(10:0/23:1(9Z)/10:0/23:1(9Z)); CL(10:0/24:0/10:0/24:0); CL(10:0/24:1(11Z)/10:0/24:1(11Z)); CL(10:0/24:1(11Z)/10:0/24:1(9Z)); CL(10:0/24:1(9Z)/10:0/24:1(11Z)); CL(10:0/24:1(9Z)/10:0/24:1(9Z)); CL(10:0/25:0/10:0/25:0); CL(10:0/25:1(11Z)/10:0/25:1(11Z)); CL(10:0/25:1(11Z)/10:0/25:1(9Z)); CL(10:0/25:1(9Z)/10:0/25:1(11Z)); CL(10:0/25:1(9Z)/10:0/25:1(9Z)); CL(10:0/26:0/10:0/26:0); CL(10:0/26:1(11Z)/10:0/26:1(11Z)); CL(10:0/26:1(11Z)/10:0/26:1(9Z)); CL(10:0/26:1(9Z)/10:0/26:1(11Z)); CL(10:0/26:1(9Z)/10:0/26:1(9Z)); CL(12:0/12:0/12:0/22:0); CL(12:0/12:0/12:0/24:0); CL(12:0/12:0/12:0/24:1(11Z)); CL(12:0/12:0/12:0/24:1(9Z)); CL(12:0/12:0/12:0/26:0); CL(12:0/12:0/12:0/26:1(11Z)); CL(12:0/12:0/12:0/26:1(9Z)); CL(12:0/12:0/12:0/28:0); CL(12:0/12:0/12:0/28:1(11Z)); CL(12:0/12:0/12:0/28:1(9Z)); CL(12:0/12:0/12:0/30:0); CL(12:0/12:0/14:0/20:0); CL(12:0/12:0/14:0/22:0); CL(12:0/12:0/14:0/22:1(11Z)); CL(12:0/12:0/14:0/22:1(9Z)); CL(12:0/12:0/14:0/24:0); CL(12:0/12:0/14:0/24:1(11Z)); CL(12:0/12:0/14:0/24:1(9Z)); CL(12:0/12:0/14:0/26:0); CL(12:0/12:0/14:0/26:1(11Z)); CL(12:0/12:0/14:0/26:1(9Z)); CL(12:0/12:0/14:0/28:0); CL(12:0/12:0/14:0/28:1(11Z)); CL(12:0/12:0/14:0/28:1(9Z)); CL(12:0/12:0/14:0/30:0); CL(12:0/12:0/14:1(11Z)/22:0); CL(12:0/12:0/14:1(11Z)/22:1(11Z)); CL(12:0/12:0/14:1(11Z)/22:1(9Z)); CL(12:0/12:0/14:1(11Z)/24:0); CL(12:0/12:0/14:1(11Z)/24:1(11Z)); CL(12:0/12:0/14:1(11Z)/24:1(9Z)); CL(12:0/12:0/14:1(11Z)/26:0); CL(12:0/12:0/14:1(11Z)/26:1(11Z)); CL(12:0/12:0/14:1(11Z)/26:1(9Z)); CL(12:0/12:0/14:1(11Z)/28:0); CL(12:0/12:0/14:1(11Z)/28:1(11Z)); CL(12:0/12:0/14:1(11Z)/28:1(9Z)); CL(12:0/12:0/14:1(11Z)/30:0); CL(12:0/12:0/14:1(9Z)/22:0); CL(12:0/12:0/14:1(9Z)/22:1(11Z)); CL(12:0/12:0/14:1(9Z)/22:1(9Z)); CL(12:0/12:0/14:1(9Z)/24:0); CL(12:0/12:0/14:1(9Z)/24:1(11Z)); CL(12:0/12:0/14:1(9Z)/24:1(9Z)); CL(12:0/12:0/14:1(9Z)/26:0); CL(12:0/12:0/14:1(9Z)/26:1(11Z)); CL(12:0/12:0/14:1(9Z)/26:1(9Z)); CL(12:0/12:0/14:1(9Z)/28:0); CL(12:0/12:0/14:1(9Z)/28:1(11Z)); CL(12:0/12:0/14:1(9Z)/28:1(9Z)); CL(12:0/12:0/14:1(9Z)/30:0); CL(12:0/12:0/15:0/23:1(11Z)); CL(12:0/12:0/15:0/23:1(9Z)); CL(12:0/12:0/15:0/25:0); CL(12:0/12:0/15:0/25:1(11Z)); CL(12:0/12:0/15:0/25:1(9Z)); CL(12:0/12:0/15:0/27:0); CL(12:0/12:0/15:0/27:1(11Z)); CL(12:0/12:0/15:0/27:1(9Z)); CL(12:0/12:0/15:0/29:0); CL(12:0/12:0/15:1(11Z)/23:1(11Z)); CL(12:0/12:0/15:1(11Z)/23:1(9Z)); CL(12:0/12:0/15:1(11Z)/25:0); CL(12:0/12:0/15:1(11Z)/25:1(11Z)); CL(12:0/12:0/15:1(11Z)/25:1(9Z)); CL(12:0/12:0/15:1(11Z)/27:0); CL(12:0/12:0/15:1(11Z)/27:1(11Z)); CL(12:0/12:0/15:1(11Z)/27:1(9Z)); CL(12:0/12:0/15:1(11Z)/29:0); CL(12:0/12:0/15:1(9Z)/23:1(11Z)); CL(12:0/12:0/15:1(9Z)/23:1(9Z)); CL(12:0/12:0/15:1(9Z)/25:0); CL(12:0/12:0/15:1(9Z)/25:1(11Z)); CL(12:0/12:0/15:1(9Z)/25:1(9Z)); CL(12:0/12:0/15:1(9Z)/27:0); CL(12:0/12:0/15:1(9Z)/27:1(11Z)); CL(12:0/12:0/15:1(9Z)/27:1(9Z)); CL(12:0/12:0/15:1(9Z)/29:0); CL(12:0/12:0/16:0/18:0); CL(12:0/12:0/16:0/20:0); CL(12:0/12:0/16:0/20:1(11Z)); CL(12:0/12:0/16:0/20:1(13Z)); CL(12:0/12:0/16:0/22:0); CL(12:0/12:0/16:0/22:1(11Z)); CL(12:0/12:0/16:0/22:1(9Z)); CL(12:0/12:0/16:0/24:0); CL(12:0/12:0/16:0/24:1(11Z)); CL(12:0/12:0/16:0/24:1(9Z)); CL(12:0/12:0/16:0/26:0); CL(12:0/12:0/16:0/26:1(11Z)); CL(12:0/12:0/16:0/26:1(9Z)); CL(12:0/12:0/16:0/28:0); CL(12:0/12:0/16:0/28:1(11Z)); CL(12:0/12:0/16:0/28:1(9Z)); CL(12:0/12:0/16:0/30:0); CL(12:0/12:0/16:1(11Z)/20:0); CL(12:0/12:0/16:1(11Z)/20:1(11Z)); CL(12:0/12:0/16:1(11Z)/20:1(13Z)); CL(12:0/12:0/16:1(11Z)/22:0); CL(12:0/12:0/16:1(11Z)/22:1(11Z)); CL(12:0/12:0/16:1(11Z)/22:1(9Z)); CL(12:0/12:0/16:1(11Z)/24:0); CL(12:0/12:0/16:1(11Z)/24:1(11Z)); CL(12:0/12:0/16:1(11Z)/24:1(9Z)); CL(12:0/12:0/16:1(11Z)/26:0)